A drug

[Properties]
* Formula: C25H32O3
* Exact mass: 380.2351
* Mol weight: 380.52

[Efficacy]
* Replenisher (estrogen)

[Interactions]
* Drug interaction

[Class]
* Hormonal agent
* DG01986  Estrogen
* DG01584  Estrogen receptor agonist

The drug described above: Nylestriol (USAN)
KEGG drug D05212
Also called: Nilestriol (INN)

[Classification]
* Drug groups > Hormonal agent > DG01986  Estrogen
* Drug groups > Hormonal agent > DG01584  Estrogen receptor agonist

[Comment]
* Estrogen

[Cross-references]
* CAS: 39791-20-3
* PubChem: 47206931
* LigandBox: D05212
* J-GLOBAL: J16.450J
